Pentose phosphate pathway in Lysinibacillus sphaericus (strain C3-41)

Class: Carbohydrate degradation

Sub-pathway: D-glyceraldehyde 3-phosphate and beta-D-fructose 6-phosphate from D-ribose 5-phosphate and D-xylulose 5-phosphate (non-oxidative stage)
Step 2 of 3: Transaldolase, gene tal (Bsph_0983), UniProt B1I057, EC 2.2.1.2
  D-sedoheptulose 7-phosphate + D-glyceraldehyde 3-phosphate = D-erythrose 4-phosphate + beta-D-fructose 6-phosphate [RHEA:17053]
  Location: Cytoplasm
  Function: Transaldolase involved in the non-oxidative phase in the pentose phosphate pathway. Catalyzes the reversible conversion of sedoheptulose-7-phosphate and D-glyceraldehyde 3-phosphate into erythrose-4-phosphate and beta-D-fructose 6-phosphate. Transaldolase is important for the balance of metabolites in the pentose-phosphate pathway.
  Evidence for the pathway: by sequence model
